Pathway figure: Viral-Induced Rewiring of Host Metabolism Leads to an Increase in Fatty Acid Biosynthesis
Paper: Rewiring Host Lipid Metabolism by Large Viruses Determines the Fate of Emiliania huxleyi, a Bloom-Forming Alga in the Ocean. Shilo Rosenwasser, et al. Plant Cell. 2014 Jun;26(6):2689-2707. PMC4114960, F4
Text mining of the figure suggests these Homo sapiens genes: AN, GAPDH, PSPH, PHGDH

Caption: Viral-Induced Rewiring of Host Metabolism Leads to an Increase in Fatty Acid Biosynthesis.(A) Integrated metabolic map of significantly enriched biological pathways in host gene cluster 3. Genes associated with cluster 3 are marked in dark red. Inserted heat maps present normalized intensities (mean, n = 3) of specific metabolites in noninfected E. huxleyi cells and cells infected by the lytic or nonlytic virus at 4, 24, 32, and 48 . Dark-red bar indicates inhibition of fatty acid biosynthesis by C75. Fold-change values of changes in metabolite concentration relative to the control are presented as Supplemental Data Set 4. Metabolites marked by an asterisk were detected in nonphosphorylated form and a minus sign indicates the absence of a metabolite at a specific time point. Dashed lines refer to connections via a known metabolic pathway. Green, low metabolite concentration; yellow, high metabolite concentration. For abbreviations of enzyme names, see Supplemental Data Set 12.(B) Gene expression pattern of host cluster 3. The average of the expression normalized values is presented as thick black line.(C) The effect of inhibition of fatty acid biosynthesis by various concentrations of C75 on extracellular virus abundance at 72 relative to viruses released from infected cells without the addition of the inhibitor (percentage of control) (mean ± sd, n = 3), and the percentage of viable cells at 24 as measured by flow cytometry (mean ± 3·sd, n = 3). FA, fatty acid; P, phosphate; RPM, reads per million.
